EC 1.1.1.1: alcohol dehydrogenase (BRENDA) (part 18 of 39)

Inhibitors (-) (continued):
- cyclopropyl carbinol (complete inhibition in vitro at 1820 nM, anti-amoebic activity on trophozoites by growth inhibition of recombinant Escherichia coli cells); Entamoeba histolytica [Espinosa 2004]
- Cys (competitive); Equus caballus [Langeland 1999]
- cysteamine (competitive); Equus caballus [Langeland 1999]
- D-glucose (enzyme activity decreases to half of its original activity at 4 mg/ml of D-glucose. The thiol groups of alcohol dehydrogenase are involved in binding); Saccharomyces cerevisiae [Jadhav 2015]
- daidzein (inhibition of isoenzyme BB-ADH, no inhibition of isoenzyme AA-ADH and TT-ADH); Mesocricetus auratus [Keung 1996]
- Diethylamine NONOate; Arabidopsis thaliana [Dumont 2018]
- diethyldithiocarbamate (competitive); Equus caballus [Langeland 1999]
- dimethyl sulfoxide; Equus caballus [Meijers 2007]
- dipicolinic acid; Homo sapiens, Saimiri sciureus [Pares 1981, Dafeldecker 1981a]
- dipicolinic acid (Zn2+ chelator and inhibitor of ADH); Saccharomyces cerevisiae [Devi 2009]
- Disulfiram (competitive); Equus caballus [Langeland 1999]
- dithiothreitol (1 mM, 6% inhibition); Devosia riboflavina [Kizaki 2008]
- dithiothreitol (14% relative activity at 10 mM); Thermus sp. [Hoellrigl 2008]
- DMSO (50% (v/v), 29% loss of activity); Picrophilus torridus [Hess 2008]
- DMSO (DMSO inhibits isozyme ADH2-catalysed oxidation in an uncompetitive mode and reduction in a mixed mode; DMSO inhibits isozymes ADH1C-catalysed oxidation in an uncompetitive mode and reduction in a mixed mode, no inhibition is detected with isozyme ADH3; DMSO inhibits isozymes ADH4-catalysed oxidation in an uncompetitive mode and reduction in a mixed mode); Homo sapiens [Kollock 2008]
- dodecanoic acid (inhibits ADH3 irrespective of substrate); Mus musculus [Staab 2008]
- EDTA; Homo sapiens, Saimiri sciureus, Macaca mulatta, Zea mays, Megalodesulfovibrio gigas, Oenococcus oeni [Ditlow 1984, Dafeldecker 1981a, Dafeldecker 1981b, Leblova 1972, Hensgens 1993, Elleuche 2013]
- EDTA (1 mM, 31% inhibition); Devosia riboflavina [Kizaki 2008]
- EDTA (1 mM, 93% of initial activity); Sulfolobus acidocaldarius [Pennacchio 2010a]
- EDTA (15 mM, 85% inhibition); Saccharolobus solfataricus [Rella 1987]
- EDTA (2.3% relative activity at 10 mM); Thermus sp. [Hoellrigl 2008]
- EDTA (25% inhibition at 10.5 mM, 44% inhibition at 21 mM); Fragaria x ananassa [Koutsompogeras 2006]
- EDTA (31% inhibition at 10.5 mM, 92% inhibition at 21 mM); Methylorubrum extorquens [Koutsompogeras 2006]
- EDTA (67% inhibition of ADH II at 5 mM, 45% inhibition of ADH I at 1 mM, irreversible inhibition, addition of Mg2+ and Zn2+ increase the inhibitory effect); Acetobacter pasteurianus [Chinnawirotpisan 2003]
- EDTA (loses 30% of its activity immediately on addition of EDTA); Saccharolobus solfataricus [Raia 2001]
- EDTA (significant inhibition at 10 mM); Bacillus subtilis [Ashraf 2017b]
- ellagic acid (mixed type of inhibition); Mus musculus [Haseba 2008]
- ethanol (50% (v/v), 59% loss of activity); Picrophilus torridus [Hess 2008]
- ethanol (ethanol competitively inhibits the oxidation of 1-hydroxymethylpyrene by ADH1C and ADH3; ethanol competitively inhibits the oxidation of 1-hydroxymethylpyrene by ADH4); Homo sapiens [Kollock 2008]
- ethanol (substrate inhibition above 0.5 M); Crocus sativus [Hadizadeh 2004]
- Fe2+ (1 mM, 60% residual activity); Yokenella sp. [Ying 2014]
- Fe2+ (1 mM, 7% inhibition); Sulfolobus acidocaldarius [Pennacchio 2013a]
- Fe2+ (34.3% inhibition at 1.0 mM); Saccharomyces cerevisiae [Ouyang 2021]
- Fe2+ (5 mM, 48% inhibition); Methylorubrum extorquens [Koutsompogeras 2006]
- Fe2+ (5 mM, 61% inhibition); Fragaria x ananassa [Koutsompogeras 2006]
- FeCl2 (1 mM, 57% inhibition); Flavobacterium frigidimaris [Kazuoka 2007]
- FeCl3 (0.1 mM, 13% inhibition); Magnusiomyces capitatus [Yamada-Onodera 2007]
- FeCl3 (1 mM, 34% inhibition); Leifsonia sp. [Inoue 2005]
- FeSO4 (1 mM, 20% inhibition); Sulfolobus acidocaldarius [Pennacchio 2010a]
- FeSO4 (1 mM, complete inhibition); Devosia riboflavina [Kizaki 2008]
- furfural; Saccharomyces cerevisiae [Laadan 2014]
- genistein (inhibition of isoenzyme BB-ADH, no inhibition of isoenzyme AA-ADH and TT-ADH); Mesocricetus auratus [Keung 1996]
- Glutaraldehyde (71% relative activity in the presence of 10 mM glutaraldehyde); Saccharomyces cerevisiae [Zhao 2009]
- glutathione; Oryctolagus cuniculus, Triticum monococcum [Hoshino 1985, Langston 1979]
- glutathione (competitive); Equus caballus [Langeland 1999]
- glycolaldehyde (slight inhibition); Saccharomyces cerevisiae [Ouyang 2021]
- guanidine hydrochloride; Saccharolobus solfataricus [Giordano 1999]
- H2O2; Saccharomyces cerevisiae [Men 2007]
- H2O2 (fomation of a disulfide bridge between residues Cys47 and Cys243. Cys residues responsible for ADH inhibition by H2O2 are oxidized to irreversible forms. ADH inhibition by H2O2 is not reversible by DTT); Arabidopsis thaliana [Dumont 2018]
- H2O2 (inactivation is caused by oxidation of its functional Cys residues, coenzyme protects from inactivation); Equus caballus [Favilla 1980]
- heptafluorobutanol; Saccharomyces cerevisiae [Ganzhorn 1987]
- heptane (50% (v/v), 99% loss of activity); Picrophilus torridus [Hess 2008]
- hexadecane (50% (v/v), 71% loss of activity); Picrophilus torridus [Hess 2008]
- hexadecyltrimethyl-ammonium bromide (1 mM, 79% inhibition); Flavobacterium frigidimaris [Kazuoka 2007]
- Hg(CH3COO)2 (1 mM, 37% inhibition); Sulfolobus acidocaldarius [Pennacchio 2010a]
- Hg2+; Oryctolagus cuniculus, Saccharolobus solfataricus [Hoshino 1985, Raia 2001]
- Hg2+ (1 mM, 63% of initial activity); Sulfolobus acidocaldarius [Pennacchio 2010a]
- Hg2+ (100 mM, 33% of initial activity); Thermus thermophilus [Pennacchio 2008]
- Hg2+ (no effect); Zea mays [Lai 1982]
- HgCl2 (0.1 mM, 85% inhibition); Leifsonia sp. [Inoue 2005]
- HgCl2 (1 mM, 67% inhibition); Thermus thermophilus [Pennacchio 2008]
- HgCl2 (1 mM, complete inhibition); Flavobacterium frigidimaris, Brevibacterium sp., Magnusiomyces capitatus, Devosia riboflavina [Kazuoka 2007, Hirano 2005, Yamada-Onodera 2007, Kizaki 2008]
- HgCl2 (complete inhibition at 1 mM); [Candida] maris [Kawano 2011]
- Hydroxylamine hydrochloride (1 mM, 34% inhibition); Flavobacterium frigidimaris [Kazuoka 2007]
- imidazole; Geobacillus stearothermophilus [Shim 2003]
- imidazole (pure competitive inhibition towards ethanol and (R)-(+)-phenylethanol); Scaptodrosophila lebanonensis [Winberg 1986]
- imidazole (weak inhibition); Thermomicrobium roseum [Yoon 2002]
- Iodine; Saccharolobus solfataricus [Raia 2001]
- iodoacetamide; Chlamydomonas moewusii, Zea mays [Grondal 1983, Lai 1982, Leblova 1972]
- iodoacetate (1 mM, 12% inhibition); Sulfolobus acidocaldarius [Pennacchio 2010a]
- iodoacetate (20% inhibition at 1 mM); [Candida] maris [Kawano 2011]
- iodoacetic acid; Oryctolagus cuniculus, Meyerozyma guilliermondii [Hoshino 1985, Indrati 1992]
- iodoacetic acid (1 mM, 10% inhibition); Magnusiomyces capitatus [Yamada-Onodera 2007]
- iodoacetic acid (1 mM, 96% inhibition); Flavobacterium frigidimaris [Kazuoka 2007]
- isoburyramide (competitive towards ethanol and butan-2-ol); Scaptodrosophila lebanonensis [Winberg 1986]
- Isobutyramide; Equus caballus [Meijers 2007]
- Isobutyramide (substrate inhibition, competitive against retinol, noncompetitive against NADH); Homo sapiens [Chou 2002]
- isooctane (50% (v/v), 98% loss of activity); Picrophilus torridus [Hess 2008]
- Isopropanol (50% (v/v), 88% loss of activity); Picrophilus torridus [Hess 2008]
- K+ (1 mM, 70.3% of initial activity); Geobacillus thermodenitrificans [Liu 2009]
- K+ (10 mM, 29% loss of activity); Picrophilus torridus [Hess 2008]
- KCl (slight inhibition); Saccharomyces cerevisiae [Ouyang 2021]
- KCN (1 mM, 41% inhibition); Leifsonia sp. [Inoue 2005]
- Li+ (5 mM, 28% inhibition); Methylorubrum extorquens [Koutsompogeras 2006]
- Li+ (5 mM, 32% inhibition); Fragaria x ananassa [Koutsompogeras 2006]
- methanol (50% (v/v), 30% loss of activity); Picrophilus torridus [Hess 2008]
- Mg2+; Zea mays [Leblova 1972]
- Mg2+ (1 mM, 74.35% of initial activity); Geobacillus thermodenitrificans [Liu 2009]
- Mg2+ (100 mM, 67% of initial activity); Thermus thermophilus [Pennacchio 2008]
- Mg2+ (38.2% inhibition at 2.0 mM); Saccharomyces cerevisiae [Ouyang 2021]
- MgCl2 (1 mM, 10% inhibition); Magnusiomyces capitatus [Yamada-Onodera 2007]
- MgCl2 (100 mM, 33% inhibition); Thermus thermophilus [Pennacchio 2008]
- MgSO4 (19% inhibition at 1 mM); [Candida] maris [Kawano 2011]
- mithramycin; Saccharomyces cerevisiae [Devi 2009]
- Mn2+; Megalodesulfovibrio gigas [Hensgens 1993]
- Mn2+ (1 mM, 14.3% of initial activity); Geobacillus thermodenitrificans [Liu 2009]
- Mn2+ (94.8% inhibition at 2.0 mM); Saccharomyces cerevisiae [Ouyang 2021]
- MnCl2 (24% inhibition at 1 mM); [Candida] maris [Kawano 2011]
- N-1-methylheptylformamide (inhibits isozyme gamma(2)gamma(2)); Homo sapiens [Gibbons 2004]
- N-benzylformamide (inhibits isozyme beta(1)beta(1)); Homo sapiens [Gibbons 2004]
- N-cyclopentyl-N-cyclobutylformamide (inhibits isozyme alphaalpha, complex structure); Homo sapiens [Gibbons 2004]
- N-ethylmaleimide (1 mM, 11% inhibition); Devosia riboflavina [Kizaki 2008]
- N-heptylformamide (inhibits isozyme beta(1)beta(1)); Homo sapiens [Gibbons 2004]
- Na+ (10 mM, 13% loss of activity); Picrophilus torridus [Hess 2008]
- NaCl (1 mM, 12% inhibition); Sulfolobus acidocaldarius [Pennacchio 2010a]
- NaCl (strong inhibition); Saccharomyces cerevisiae [Ouyang 2021]
- NaCN; Saccharomyces cerevisiae [Leskovac 1998]
- NAD+ (substrate inhibition above 5 mM); Crocus sativus [Hadizadeh 2004]
- NADH; Drosophila melanogaster [Winberg 1994]
- NADH (competitive towards NAD+); Scaptodrosophila lebanonensis, Drosophila melanogaster [Winberg 1986, Heinstra 1988]
- NADH (inhibitory effects of NADH on the HLADH-catalyzed oxidation); Equus caballus [Huang 2018]
- NADH (linear competitive inhibition); Meyerozyma guilliermondii [Indrati 1992]
- NADP+; Homo sapiens [Pares 1981]
- NaN3; Chlamydomonas moewusii [Grondal 1983]
- NEM; Oryctolagus cuniculus, Zea mays, Megalodesulfovibrio gigas [Hoshino 1985, Lai 1982, Hensgens 1993]
- NEM (1 mM, complete inhibition); Flavobacterium frigidimaris [Kazuoka 2007]
- NEM (17% inhibition at 1 mM); [Candida] maris [Kawano 2011]
- Ni2+; Megalodesulfovibrio gigas [Hensgens 1993]
- Ni2+ (1 mM, 72.7% of initial activity); Geobacillus thermodenitrificans [Liu 2009]
- Ni2+ (10 mM, 46% loss of activity); Picrophilus torridus [Hess 2008]
- Ni2+ (55.8% inhibition at 2.0 mM); Saccharomyces cerevisiae [Ouyang 2021]
- NiCl2 (1 mM, 79% inhibition); Flavobacterium frigidimaris [Kazuoka 2007]
- NiCl2 (1 mM, 93% inhibition); Brevibacterium sp. [Hirano 2005]
- NiCl2 (1 mM, complete inhibition); Magnusiomyces capitatus [Yamada-Onodera 2007]
- NO (Cys residues contained within the zinc/thiolate active center may be primary sites of NO interaction); Equus caballus [Gergel 1996]
- o-phenanthroline (loses 30% of its activity immediately on addition of o-phenanthroline); Saccharolobus solfataricus [Raia 2001]
- octanoic acid (competitive inhibition of the hydrolysis of p-nitrophenyl octanoate); Equus caballus [Tsai 1982]
- octanoic acid (dead-end inhibition pattern); Mus musculus [Stroemberg 2004]
- octanoic acid (interacts with the catalytic zinc ion, binding structure); Aeropyrum pernix [Guy 2003a]
- p-chloromercuribenzene sulfonate; Megalodesulfovibrio gigas [Hensgens 1993]
- p-hydroxymercuribenzoate; Zea mays [Lai 1982]
- p-nitrophenol (noncompetitive inhibition of the hydrolysis of p-nitrophenyl octanoate); Equus caballus [Tsai 1982]
- Pb2+ (5 mM, 96% inhibition); Fragaria x ananassa [Koutsompogeras 2006]
- Pb2+ (5 mM, 98% inhibition); Methylorubrum extorquens [Koutsompogeras 2006]
- PbCl2 (1 mM, 24% inhibition); Brevibacterium sp. [Hirano 2005]
- PbCl2 (1 mM, 63% inhibition); Leifsonia sp. [Inoue 2005]
- PbCl2 (1 mM, complete inhibition); Devosia riboflavina [Kizaki 2008]
- PCMB; Oryctolagus cuniculus, Zymomonas mobilis, Zea mays, Meyerozyma guilliermondii, Megalodesulfovibrio gigas [Hoshino 1985, Kinoshita 1985, Lai 1982, Indrati 1992, Hensgens 1993]
- PCMB (0.1 mM, complete inhibition); Magnusiomyces capitatus [Yamada-Onodera 2007]
- PCMB (1 mM, complete inhibition); Flavobacterium frigidimaris, Brevibacterium sp. [Kazuoka 2007, Hirano 2005]
- PCMB (no effect); Zea mays [Leblova 1972]
- Pectin (enzyme activity decreases to half of its original activity at 2 mg/ml of pectin. The thiol groups of alcohol dehydrogenase are involved in binding); Saccharomyces cerevisiae [Jadhav 2015]
- pefabloc (10 mM, 32% inhibition); Picrophilus torridus [Hess 2008]
- Penicillamine (competitive); Equus caballus [Langeland 1999]
- PMSF; Zea mays [Lai 1982]
- polyoxyethylene octylphenyl ether (1 mM, 43% inhibition); Flavobacterium frigidimaris [Kazuoka 2007]
- propan-2-ol (competitive); Equus caballus [Malver 2014]
- pyrazole; Homo sapiens, Oryctolagus cuniculus, Glycine max, Saccharomyces cerevisiae, Mus musculus [Woronick 1975, Hoshino 1985, Tihanyi 1989, Leskovac 1998, Haseba 2008]
- pyrazole (0.05 mM, 50% inhibition); Homo sapiens [Herrera 1983]
- pyrazole (0.05 mM, complete inhibition); Rattus norvegicus [Herrera 1983]
- pyrazole (0.1-10 mM, ADH-2 is practically insensitive, ADH-3 is very sensitive); Rattus norvegicus [Julia 1987]
- pyrazole (competitive); Scaptodrosophila lebanonensis [Benach 1999]
- pyrazole (competitive inhibitor); Saccharolobus solfataricus [Raia 2001]
- pyrazole (competitive towards ethanol); Scaptodrosophila lebanonensis [Winberg 1986]
- pyrazole (inhibition of isoenzyme A2 and C2. Isoenzyme B2 is insensitive to pyrazole inhibition with trans-2-hexen-1-ol as substrate); Mus musculus [Algar 1983]
- pyrazole (no inhibition at 1.0 mM); Homo sapiens [Bosron 1979]
- pyrazole (organism has a pyrazole-sensitive isoenzyme and a pyrazole-insensitive enzyme); Saimiri sciureus, Macaca mulatta [Dafeldecker 1981a, Dafeldecker 1981b]
- pyrazole (potent inhibitor, binding to the enzyme-NAD+ complex. The enzyme made with NADH and pyrazole has the closed conformation with NADH bound in the active site and the classical coordination of the zinc with a water); Saccharomyces pastorianus [Guntupalli 2021]
- pyrazole (pyrazole-sensitive enzyme forms ADH-1, ADH-2, ADH-3 and the pyrazole-insensitive form ADH-An); Coturnix coturnix [Nussrallah 1989]
- pyrazole (strong inhibition); Thermomicrobium roseum [Yoon 2002]
- Pyridine; Thermomicrobium roseum, Geobacillus stearothermophilus [Yoon 2002, Shim 2003]
- pyridoxal 5'-phosphate (inactivates by modifying its epsilon-amino group, NAD+ protects); Vicia faba [Leblova 1989]
- quercetin (22% inhibition at 0.01 mM); [Candida] maris [Kawano 2011]
- S-2-Chloro-3-(imidazol-5-yl)propionate (inactivation at pH 8.2, R-2-chloro-3-(imidazol-5-yl)propionate has no effect); Equus caballus [Dahl 1983]
- salicylate (1.5 mM, 12% inhibition of hepatic allotype ADH1B*1/*1 activity, 31% inhibition of hepatic allotype ADH1B*2/*2 activity); Homo sapiens [Chi 2016]
- SDS (0.4% relative activity at 10% (v/v)); Thermus sp. [Hoellrigl 2008]
- SDS (1 mM, 2.9% of initial activity); Geobacillus thermodenitrificans [Liu 2009]
- SDS (1 mM, 91% inhibition); Flavobacterium frigidimaris [Kazuoka 2007]
- SDS (10% (w/v), 95% inhibition); Picrophilus torridus [Hess 2008]
- SDS (in the presence of the surfactant the initial reaction rates are consistently lower than in pure buffer at all the surfactant concentrations considered (0.5-50 mM). This effect is mainly due to an increase in the dissociation constant of beta-NAD+ which reaches its maximum value (7.1 mM) at the critical micelle concentration. Above the critical micelle concentration the effect of the surfactant is mainly due to an increase in the Michaels constants of the alcohol, with values of 41 mM for 15 mM SDS and 50 mM for 50 mM SDS); Saccharomyces cerevisiae [Abuin 2008]
- Sodium dodecyl sulfate (5 mM, complete loss of activity); Pyrobaculum calidifontis [Ashraf 2017a]
- sodium iodoacetate (increasing concentrations od sodium iodoacetate produce a slight decrease in activity); Saccharolobus solfataricus [Raia 1996]
- starch (enzyme activity decreases to half of its original activity at 10 mg/ml of starch. The thiol groups of alcohol dehydrogenase are involved in binding); Saccharomyces cerevisiae [Jadhav 2015]
- sulfonic acid; Homo sapiens [Pares 1981]
- syringaldehyde (mixed type of inhibition); Mus musculus [Haseba 2008]
- tert-butanol (50% (v/v), 92% loss of activity); Picrophilus torridus [Hess 2008]
- tert-butyl hydroperoxide (irreversible, inactivation is associated with -SH group oxidation); Saccharomyces cerevisiae [Tkachenko 2000]
- testosterone (inhibition of isoenzyme BB-ADH, no inhibition of isoenzyme AA-ADH and TT-ADH); Mesocricetus auratus [Keung 1996]
- Thiophenol (competitive); Equus caballus [Langeland 1999]
- Thiourea (competitive); Equus caballus [Langeland 1999]
- Toluene (50% (v/v), 97% loss of activity); Picrophilus torridus [Hess 2008]
- trichloroethanol (weak inhibition); Thermomicrobium roseum [Yoon 2002]
- trifluoroethanol; Saccharomyces cerevisiae [Ganzhorn 1987]
- trifluoroethanol (competitive against retinol, noncompetitive against NAD+); Homo sapiens [Chou 2002]
- trifluoroethanol (potent inhibitor, binding to the enzyme-NAD+ complex); Saccharomyces pastorianus [Guntupalli 2021]
- Triton X-100 (10% (w/v), 78% inhibition); Picrophilus torridus [Hess 2008]
- Tween 20 (10% (w/v), 82% inhibition); Picrophilus torridus [Hess 2008]
- Tween 80 (10% (w/v), 89% inhibition); Picrophilus torridus [Hess 2008]
- Tween 80 (13% relative activity at 10% (v/v)); Thermus sp. [Hoellrigl 2008]
- Tween 80 (competitive, stabilizes the retinoid compounds, elevates the Km values of the substrates, most effective at 0.1% w/v); Homo sapiens [Martras 2004a]
- Urea (1% relative activity at 5 M); Thermus sp. [Hoellrigl 2008]
- Urea (5 M, 41% inhibition); Picrophilus torridus [Hess 2008]
- Vanillin (mixed type of inhibition); Mus musculus [Haseba 2008]
- Zn2+; Oryctolagus cuniculus, Zea mays, Megalodesulfovibrio gigas, Natronomonas pharaonis [Hoshino 1985, Leblova 1972, Hensgens 1993, Cao 2008]
- Zn2+ (0.1 mM, 20% decrease of activity); Candida sp. (in: Saccharomycetales) [Yabe 1992]
- Zn2+ (1 mM, 0.5% residual activity); Yokenella sp. [Ying 2014]
- Zn2+ (1 mM, 30.5% of initial activity); Geobacillus thermodenitrificans [Liu 2009]
- Zn2+ (1 mM, 91% of initial activity); Sulfolobus acidocaldarius [Pennacchio 2010a]
- Zn2+ (5 mM, 17% loss of activity); Fragaria x ananassa [Koutsompogeras 2006]
- Zn2+ (5 mM, 29% loss of activity); Methylorubrum extorquens [Koutsompogeras 2006]
- Zn2+ (65.2% inhibition at 0.5 mM); Saccharomyces cerevisiae [Ouyang 2021]
- Zn2+ (91% relative activity at 10 mM); Thermus sp. [Hoellrigl 2008]
- Zn2+ (complete inhibition); Oenococcus oeni [Elleuche 2013]
- ZnSO4 (1 mM, 9% inhibition); Sulfolobus acidocaldarius [Pennacchio 2010a]
- ZnSO4 (1 mM, complete inhibition); Magnusiomyces capitatus [Yamada-Onodera 2007]
- ZnSO4 (26% inhibition at 1 mM); [Candida] maris [Kawano 2011]
- Zr2+ (5 mM, 72% inhibition); Fragaria x ananassa [Koutsompogeras 2006]
- Zr2+ (5 mM, 78% inhibition); Methylorubrum extorquens [Koutsompogeras 2006]

References:
[Leblova 1989] Leblova, S.; El Ahmad, M. Characterization of alcohol dehydrogenase isolated from germinating bean (Vicia faba) seeds (1989), Collect. Czech. Chem. Commun., 54, 2519-2527.
[Herrera 1983] Herrera, E.; Zorzano, A.; Fresneda, V. Comparative kinetics of human and rat liver alcohol dehydrogenase (1983), Biochem. Soc. Trans., 11, 729-730.
[Woronick 1975] Woronick, C.L. Alcohol dehydrogenase from human liver (1975), Methods Enzymol., 41B, 369-374.
[Ditlow 1984] Ditlow, C.C.; Holmquist, B.; Morelock, M.M.; Vallee, B.L. Physical and enzymatic properties of a class II alcohol dehydrogenase isozyme of human liver: pi-ADH (1984), Biochemistry, 23, 6363-6368.
[Pares 1981] Pares, X.; Vallee, B.L. New human liver alcohol dehydrogenase forms with unique kinetic characteristics (1981), Biochem. Biophys. Res. Commun., 98, 122-130.
[Bosron 1979] Bosron, W.F.; Li, T.K.; Dafeldecker, W.P.; Vallee, B.L. Human liver pig-alcohol dehydrogenase: kinetic and molecular properties (1979), Biochemistry, 18, 1101-1105.
[Dafeldecker 1981a] Dafeldecker, W.P.; Pares, X.; Vallee, B.L.; Bosron, W.F.; Li, T.K. Simian liver alcohol dehydrogenase: isolation and characterization of isoenzymes from Saimiri sciureus (1981), Biochemistry, 20, 856-861.
[Dafeldecker 1981b] Dafeldecker, W.P.; Meadow, P.E.; Pares, X.; Vallee, B.L. Simian liver alcohol dehydrogenase: isolation and characterization of isoenzymes from Macaca mulatta (1981), Biochemistry, 20, 6729-6734.
[Dahl 1983] Dahl, K.H.; Eklund, H.; McKinley-McKee, J.S. Enantioselective affinity labelling of horse liver alcohol dehydrogenase. Correlation of inactivation kinetics with the three-dimensional structure of the enzyme (1983), Biochem. J., 211, 391-396.
[Benach 1999] Benach, J.; Atrian, S.; Gonzalez-Duarte, R.; Ladenstein, R. The catalytic reaction and inhibition mechanism of Drosophila alcohol dehydrogenase: observation of an enzyme-bound NAD-ketone adduct at 1.4 A resolution by X-ray crystallography (1999), J. Mol. Biol., 289, 335-355.
[Tsai 1982] Tsai, C.S. Multifunctionality of liver alcohol dehydrogenase: kinetic and mechanistic studies of esterase reaction (1982), Arch. Biochem. Biophys., 213, 635-642.
[Favilla 1980] Favilla, R.; Cavatorta, P.; Mazzini, A.; Fava, A. The peroxidatic reaction catalyzed by horse liver alcohol dehydrogenase. 2. Steady-state kinetics and inactivation (1980), Eur. J. Biochem., 104, 223-227.
[Winberg 1994] Winberg, J.O.; McKinley-McKee, J.S. Drosophila melanogaster alcohol dehydrogenase: product-inhibition studies (1994), Biochem. J., 301, 901-909.
[Hoshino 1985] Hoshino, T.; Ishigura, I.; Ohta, Y. Rabbit liver alcohol dehydrogenase: purification and properties (1985), J. Biochem., 97, 1163-1172.
[Algar 1983] Algar, E.M.; Seeley, T.L.; Holmes, R.S. Purification and molecular properties of mouse alcohol dehydrogenase isozymes (1983), Eur. J. Biochem., 137, 139-147.
[Julia 1987] Julia, P.; Farres, J.; Pares, X. Characterization of three isoenzymes of rat alcohol dehydrogenase. Tissue distribution and physical and enzymatic properties (1987), Eur. J. Biochem., 162, 179-189.
[Nussrallah 1989] Nussrallah, B.A.; Dam, R.; Wagner, F.W. Characterization of Coturnix quail liver alcohol dehydrogenase enzymes (1989), Biochemistry, 28, 6245-6251.
[Winberg 1986] Winberg, J.O.; Hovik, R.; McKinley-McKee, J.S.; Juan, E.; Gonzalez-Duarte, R. Biochemical properties of alcohol dehydrogenase from Drosophila lebanonensis (1986), Biochem. J., 235, 481-490.
[Heinstra 1988] Heinstra, P.W.H.; Thoerig, G.E.W.; Scharloo, W.; Drenth, W.; Nolte, R.J.M. Kinetics and thermodynamics of ethanol oxidation catalyzed by genetic variants of the alcohol dehydrogenase from Drosophila melanogaster and D. simulans (1988), Biochim. Biophys. Acta, 967, 224-233.
[Rella 1987] Rella, R.; Raia, C.A.; Pensa, M.; Pisani, F.M.; Gambacorta, A.; de Rosa, M.; Rossi, M. A novel archaebacterial NAD+-dependent alcohol dehydrogenase. Purification and properties (1987), Eur. J. Biochem., 167, 475-479.
[Kinoshita 1985] Kinoshita, S.; Kakizono, T.; Kadota, K.; Das, K.; Taguchi, H. Purification of two alcohol dehydrogenases from Zymomonas mobilis and their properties (1985), Appl. Microbiol. Biotechnol., 22, 249-254.
[Grondal 1983] Grondal, E.J.M.; Betz, A.; Kreuzberg, K. Partial purification and properties of alcohol dehydrogenase from unicellular green alga Chlamydomonas moewusii (1983), Phytochemistry, 22, 1695-1699.
[Tihanyi 1989] Tihanyi, K.; Talbot, B.; Brzezinski, R.; Thirion, J.P. Purification and characterization of alcohol dehydrogenase from soybean (1989), Phytochemistry, 28, 1335-1338.
[Lai 1982] Lai, Y.K.; Chandlee, J.M.; Scandalios, J.G. Purification and characterization of three non-allelic alcohol dehydrogenase isoenzymes in maize (1982), Biochim. Biophys. Acta, 706, 9-18.
[Leblova 1972] Leblova, S.; Ehlichova, D. Purification and some properties of alcohol dehydrogenase from maize (1972), Phytochemistry, 11, 1345-1346.
[Langston 1979] Langston, P.J.; Hart, G.E.; Pace, C.N. Purification and partial characterization of alcohol dehydrogenase from wheat (1979), Arch. Biochem. Biophys., 196, 611-618.
[Yabe 1992] Yabe, M.; Shitara, K.; Kawashima, J.; Shinoyama, H.; Ando, A.; Fujii, T. Purification and properties of an alcohol dehydrogenase isozyme from a methanol-using yeast, Candida sp. N-16 (1992), Biosci. Biotechnol. Biochem., 56, 338-339.
[Indrati 1992] Indrati, R.; Ohita, Y. Purification and properties of alcohol dehydrogenase from a mutant strain of Candida guilliermondii (1992), Can. J. Microbiol., 38, 953-957.
[Tkachenko 2000] Tkachenko, A.G.; Winston, G.W. Interaction of alcohol dehydrogenase with tert-butylhydroperoxide: stimulation of the horse liver and inhibition of the yeast enzyme (2000), Arch. Biochem. Biophys., 380, 165-173.
[Ganzhorn 1987] Ganzhorn, A.J.; Green, D.W.; Hershey, A.D.; Gould, R.M.; Plapp, B.V. Kinetic characterization of yeast alcohol dehydrogenases. Amino acid residue 294 and substrate specificity (1987), J. Biol. Chem., 262, 3754-3761.
[Leskovac 1998] Leskovac, V.; Trivic, S.; Anderson, B.M. Use of competitive dead-end inhibitors to determine the chemical mechanism of action of yeast alcohol dehydrogenase (1998), Mol. Cell. Biochem., 178, 219-227.
[Keung 1996] Keung, W.M. Isolation and characterization of three alcohol dehydrogenase isozymes from Syrian golden hamster (1996), Alcohol. Clin. Exp. Res., 20, 213-220.
[Langeland 1999] Langeland, B.T.; Morris, D.L.; McKinley-McKee, J.S. Metal binding properties of thiols: complexes with horse liver alcohol dehydrogenase (1999), Comp. Biochem. Physiol. B, 123, 155-162.
[Hensgens 1993] Hensgens, C.M.H.; Vonck, J.; van Beeumen, J.; Bruggen, E.F.J.; Hansen, T.A. Purification and characterization of an oxygen-labile, NAD-dependent alcohol dehydrogenase from Desulfovibrio gigas (1993), J. Bacteriol., 175, 2859-2863.
[Gergel 1996] Gergel, D.; Cederbaum, A.I. Inhibition of the catalytic activity of alcohol dehydrogenase by nitric oxide is associated with S nitrosylation and the release of zinc (1996), Biochemistry, 35, 16186-16194.
[Hadizadeh 2004] Hadizadeh, M.; Keyhani, E. Detection and kinetic properties of alcohol dehydrogenase in dormant corm of Crocus sativus L (2004), Acta Hortic., 650, 127-139.
[Martras 2004a] Martras, S.; Alvarez, R.; Gallego, O.; Dominguez, M.; de Lera, A.R.; Farres, J.; Pares, X. Kinetics of human alcohol dehydrogenase with ring-oxidized retinoids: effect of Tween 80 (2004), Arch. Biochem. Biophys., 430, 210-217.
[Gibbons 2004] Gibbons, B.J.; Hurley, T.D. Structure of three class I human alcohol dehydrogenases complexed with isoenzyme specific formamide inhibitors (2004), Biochemistry, 43, 12555-12562.
[Stroemberg 2004] Stroemberg, P.; Svensson, S.; Berst, K.B.; Plapp, B.V.; Höög, J.O. Enzymatic mechanism of low-activity mouse alcohol dehydrogenase 2 (2004), Biochemistry, 43, 1323-1328.
[Chinnawirotpisan 2003] Chinnawirotpisan, P.; Matsushita, K.; Toyama, H.; Adachi, O.; Limtong, S.; Theeragool, G. Purification and characterization of two NAD-dependent alcohol dehydrogenases (ADHs) induced in the quinoprotein ADH-deficient mutant of Acetobacter pasteurianus SKU1108 (2003), Biosci. Biotechnol. Biochem., 67, 958-965.
[Yoon 2002] Yoon, S.Y.; Noh, H.S.; Kim, E.H.; Kong, K.H. The highly stable alcohol dehydrogenase of Thermomicrobium roseum: purification and molecular characterization (2002), Comp. Biochem. Physiol. B, 132, 415-422.
[Espinosa 2004] Espinosa, A.; Clark, D.; Stanley, S.L., Jr. Entamoeba histolytica alcohol dehydrogenase 2 (EhADH2) as a target for anti-amoebic agents (2004), J. Antimicrob. Chemother., 54, 56-59.
[Chou 2002] Chou, C.F.; Lai, C.L.; Chang, Y.C.; Duester, G.; Yin, S.J. Kinetic mechanism of human class IV alcohol dehydrogenase functioning as retinol dehydrogenase (2002), J. Biol. Chem., 277, 25209-25216.
[Shim 2003] Shim, E.J.; Jeon, S.H.; Kong, K.H. Overexpression, purification, and biochemical characterization of the thermostable NAD-dependent alcohol dehydrogenase from Bacillus stearothermophilus (2003), J. Microbiol. Biotechnol., 13, 738-744.
[Guy 2003a] Guy, J.E.; Isupov, M.N.; Littlechild, J.A. The structure of an alcohol dehydrogenase from the hyperthermophilic archaeon Aeropyrum pernix (2003), J. Mol. Biol., 331, 1041-1051.
[Inoue 2005] Inoue, K.; Makino, Y.; Itoh, N. Purification and characterization of a novel alcohol dehydrogenase from Leifsonia sp. strain S749: a promising biocatalyst for an asymmetric hydrogen transfer bioreduction (2005), Appl. Environ. Microbiol., 71, 3633-3641.
[Kazuoka 2007] Kazuoka, T.; Oikawa, T.; Muraoka, I.; Kuroda, S.; Soda, K. A cold-active and thermostable alcohol dehydrogenase of a psychrotorelant from Antarctic seawater, Flavobacterium frigidimaris KUC-1 (2007), Extremophiles, 11, 257-267.
[Koutsompogeras 2006] Koutsompogeras, P.; Kyriacou, A.; Zabetakis, I. Characterizing NAD-dependent alcohol dehydrogenase enzymes of Methylobacterium extorquens and strawberry (Fragaria x ananassa cv. Elsanta) (2006), J. Agric. Food Chem., 54, 235-242.
[Hirano 2005] Hirano, J.; Miyamoto, K.; Ohta, H. Purification and characterization of the alcohol dehydrogenase with a broad substrate specificity originated from 2-phenylethanol-assimilating Brevibacterium sp. KU 1309 (2005), J. Biosci. Bioeng., 100, 318-322.
[Raia 1996] Raia, C.A.; Caruso, C.; Marino, M.; Vespa, N.; Rossi, M. Activation of Sulfolobus solfataricus alcohol dehydrogenase by modification of cysteine residue 38 with iodoacetic acid (1996), Biochemistry, 35, 638-647.
[Giordano 1999] Giordano, A.; Cannio, R.; La Cara, F.; Bartolucci, S.; Rossi, M.; Raia, C.A. Asn249Tyr substitution at the coenzyme binding domain activates Sulfolobus solfataricus alcohol dehydrogenase and increases its thermal stability. (1999), Biochemistry, 38, 3043-3054.
[Raia 2001] Raia, C.A.; Giordano, A.; Rossi, M. Alcohol dehydrogenase from Sulfolobus solfataricus (2001), Methods Enzymol., 331, 176-195.
[Pennacchio 2008] Pennacchio, A.; Pucci, B.; Secundo, F.; La Cara, F.; Rossi, M.; Raia, C.A. Purification and characterization of a novel recombinant highly enantioselective short-chain NAD(H)-dependent alcohol dehydrogenase from Thermus thermophilus (2008), Appl. Environ. Microbiol., 74, 3949-3958.
[Hess 2008] Hess, M.; Antranikian, G. Archaeal alcohol dehydrogenase active at increased temperatures and in the presence of organic solvents (2008), Appl. Microbiol. Biotechnol., 77, 1003-1013.
[Meijers 2007] Meijers, R.; Adolph, H.W.; Dauter, Z.; Wilson, K.S.; Lamzin, V.S.; Cedergren-Zeppezauer, E.S. Structural evidence for a ligand coordination switch in liver alcohol dehydrogenase (2007), Biochemistry, 46, 5446-5454.
[Cao 2008] Cao, Y.; Liao, L.; Xu, X.W.; Oren, A.; Wang, C.; Zhu, X.F.; Wu, M. Characterization of alcohol dehydrogenase from the haloalkaliphilic archaeon Natronomonas pharaonis (2008), Extremophiles, 12, 471-476.
[Yamada-Onodera 2007] Yamada-Onodera, K.; Fukui, M.; Tani, Y. Purification and characterization of alcohol dehydrogenase reducing N-benzyl-3-pyrrolidinone from Geotrichum capitatum (2007), J. Biosci. Bioeng., 103, 174-178.
[Kizaki 2008] Kizaki, N.; Yasohara, Y.; Nagashima, N.; Hasegawa, J. Characterization of novel alcohol dehydrogenase of Devosia riboflavina involved in stereoselective reduction of 3-pyrrolidinone derivatives (2008), J. Mol. Catal. B, 51, 73-80.
[Men 2007] Men, L.; Wang, Y. The oxidation of yeast alcohol dehydrogenase-1 by hydrogen peroxide in vitro (2007), J. Proteome Res., 6, 216-225.
[Abuin 2008] Abuin, E.; Lissi, E.; Leon, L. Kinetics of ethanol oxidation catalyzed by yeast alcohol dehydrogenase in aqueous solutions of sodium dodecylsulfate (2008), Protein J., 27, 247-252.
[Zhao 2009] Zhao, Q.; Hou, Y.; Gong, G.H.; Yu, M.A.; Jiang, L.; Liao, F. Characterization of alcohol dehydrogenase from permeabilized brewers yeast cells immobilized on the derived attapulgite nanofibers (2009), Appl. Biochem. Biotechnol., 160, 2287-2299.
[Hoellrigl 2008] Hoellrigl, V.; Hollmann, F.; Kleeb, A.C.; Buehler, K.; Schmid, A. TADH, the thermostable alcohol dehydrogenase from Thermus sp. ATN1: a versatile new biocatalyst for organic synthesis (2008), Appl. Microbiol. Biotechnol., 81, 263-273.
[Staab 2008] Staab, C.A.; Hellgren, M.; Hoeoeg, J.O. Medium- and short-chain dehydrogenase/reductase gene and protein families: Dual functions of alcohol dehydrogenase 3: implications with focus on formaldehyde dehydrogenase and S-nitrosoglutathione reductase activities (2008), Cell. Mol. Life Sci., 65, 3950-3960.
[Devi 2009] Devi, P.G.; Chakraborty, P.K.; Dasgupta, D. Inhibition of a Zn(II)-containing enzyme, alcohol dehydrogenase, by anticancer antibiotics, mithramycin and chromomycin A3 (2009), J. Biol. Inorg. Chem., 14, 347-359.
[Haseba 2008] Haseba, T.; Sugimoto, J.; Sato, S.; Abe, Y.; Ohno, Y. Phytophenols in whisky lower blood acetaldehyde level by depressing alcohol metabolism through inhibition of alcohol dehydrogenase 1 (class I) in mice (2008), Metab. Clin. Exp., 57, 1753-1759.
[Kollock 2008] Kollock, R.; Frank, H.; Seidel, A.; Meinl, W.; Glatt, H. Oxidation of alcohols and reduction of aldehydes derived from methyl- and dimethylpyrenes by cDNA-expressed human alcohol dehydrogenases (2008), Toxicology, 245, 65-75.
[Pennacchio 2013a] Pennacchio, A.; Sannino, V.; Sorrentino, G.; Rossi, M.; Raia, C.A.; Esposito, L. Biochemical and structural characterization of recombinant short-chain NAD(H)-dependent dehydrogenase/reductase from Sulfolobus acidocaldarius highly enantioselective on diaryl diketone benzil (2013), Appl. Microbiol. Biotechnol., 97, 3949-3964.
[Pennacchio 2010a] Pennacchio, A.; Giordano, A.; Pucci, B.; Rossi, M.; Raia, C.A. Biochemical characterization of a recombinant short-chain NAD(H)-dependent dehydrogenase/reductase from Sulfolobus acidocaldarius (2010), Extremophiles, 14, 193-204.
[Elleuche 2013] Elleuche, S.; Fodor, K.; Klippel, B.; von der Heyde, A.; Wilmanns, M.; Antranikian, G. Structural and biochemical characterisation of a NAD+-dependent alcohol dehydrogenase from Oenococcus oeni as a new model molecule for industrial biotechnology applications (2013), Appl. Microbiol. Biotechnol., 97, 8963-8975.
[Kawano 2011] Kawano, S.; Yano, M.; Hasegawa, J.; Yasohara, Y. Purification and characterization of an NADH-dependent alcohol dehydrogenase from Candida maris for the synthesis of optically active 1-(pyridyl)ethanol derivatives (2011), Biosci. Biotechnol. Biochem., 75, 1055-1060.
[Ying 2014] Ying, X.; Wang, Y.; Xiong, B.; Wu, T.; Xie, L.; Yu, M.; Wang, Z. Characterization of an allylic/benzyl alcohol dehydrogenase from Yokenella sp. strain WZY002, an organism potentially useful for the synthesis of alpha,beta-unsaturated alcohols from allylic aldehydes and ketones (2014), Appl. Environ. Microbiol., 80, 2399-2409.
[Chi 2016] Chi, Y.C.; Lee, S.L.; Lai, C.L.; Lee, Y.P.; Lee, S.P.; Chiang, C.P.; Yin, S.J. Ethanol oxidation and the inhibition by drugs in human liver, stomach and small intestine: Quantitative assessment with numerical organ modeling of alcohol dehydrogenase isozymes (2016), Chem. Biol. Interact., 258, 134-141.
[Malver 2014] Malver, O.; Sebastian, M.J.; Oppenheimer, N.J. Alteration in substrate specificity of horse liver alcohol dehydrogenase by an acyclic nicotinamide analog of NAD(+) (2014), DNA Repair, 23, 95-100.
[Jadhav 2015] Jadhav, S.B.; Bankar, S.B.; Granstroem, T.; Ojamo, H.; Singhal, R.S.; Survase, S.A. Interaction of carbohydrates with alcohol dehydrogenase: Effect on enzyme activity (2015), J. Biosci. Bioeng., 120, 252-256.
[Laadan 2014] Laadan, B.; Wallace-Salinas, V.; Carlsson, A.J.; Almeida, J.R.; Radstroem, P.; Gorwa-Grauslund, M.F. Furaldehyde substrate specificity and kinetics of Saccharomyces cerevisiae alcohol dehydrogenase 1 variants (2014), Microb. Cell Fact., 13, 112.
[Ashraf 2017a] Ashraf, R.; Rashid, N.; Kanai, T.; Imanaka, T.; Akhtar, M. Pcal_1311, an alcohol dehydrogenase homologue from Pyrobaculum calidifontis, displays NADH-dependent high aldehyde reductase activity (2017), Extremophiles, 21, 1101-1110.
[Huang 2018] Huang, L.; Sayoga, G.; Hollmann, F.; Kara, S. Horse liver alcohol dehydrogenase-catalyzed oxidative lactamization of amino alcohols (2018), ACS Catal., 8, 8680-8684 .
[Guntupalli 2021] Guntupalli, S.R.; Li, Z.; Chang, L.; Plapp, B.V.; Subramanian, R. Cryo-electron microscopy structures of yeast alcohol dehydrogenase (2021), Biochemistry, 60, 663-677 .
[Dumont 2018] Dumont, S.; Bykova, N.V.; Khaou, A.; Besserour, Y.; Dorval, M.; Rivoal, J. Arabidopsis thaliana alcohol dehydrogenase is differently affected by several redox modifications (2018), PLoS ONE, 13, e0204530 .
[Ashraf 2017b] Ashraf, R.; Rashid, N.; Basheer, S.; Aziz, I.; Akhtar, M. Glutathione-dependent formaldehyde dehydrogenase homolog from Bacillus subtilis strain R5 is a propanol-preferring alcohol dehydrogenase (2017), Biochemistry, 82, 13-23 .
[Ouyang 2021] Ouyang, Y.; Li, Q.; Kuang, X.; Wang, H.; Wu, J.; Ayepa, E.; Chen, H.; Abrha, G.; Zhang, Z.; Li, X.; Ma, M. YMR152W from Saccharomyces cerevisiae encoding a novel aldehyde reductase for detoxification of aldehydes derived from lignocellulosic biomass (2021), J. Biosci. Bioeng., 131, 39-46 .
[Liu 2009] Liu, X.; Dong, Y.; Zhang, J.; Zhang, A.; Wang, L.; Feng, L. Two novel metal-independent long-chain alkyl alcohol dehydrogenases from Geobacillus thermodenitrificans NG80-2 (2009), Microbiology, 155, 2078-2085 .